LRR1: innate immunity interactions
Curated in InnateDB. Organism: Homo sapiens.

CUL2 physically associates with LRR1 (PPIL5) (physical association). anti tag coimmunoprecipitation, epithelial cell, embryonic kidney cell line, PMID 21145461